Octotiamine, riboflavin, pyridoxine hydrochloride and cyanocobalamin
KEGG drug D04917
Also called: Neurovitan (TN)

Properties
* Component: Octotiamine, Riboflavin, Pyridoxine hydrochloride, Cyanocobalamin

Efficacy
* Supplement (B vitamin complex)

Classification
* Therapeutic category of drugs in Japan > 3  Agents affecting metabolism > 31  Vitamins > 317  Multivitamin preparations > 3179  Others

Comment
* Therapeutic category: 3179
* Product: D04917<JP>

Cross-references
* PubChem: 17398219
